One subsystem of Yilmaz2016 - Genome scale metabolic model - Caenorhabditis elegans (iCEL1273) (BioModels MODEL1604210000), a genome-scale metabolic model of Caenorhabditis elegans: 2 reactions and 2 genes.

reaction | equation | compartment | EC | gene rule | PMID
2-Hydroxyglutarate:(acceptor) 2-oxidoreductase | (S)-2-Hydroxyglutarate + FAD <=> 2-Oxoglutarate + FADH2 | mitochondria | - | lhgd-1 [Y45G12B.3] | -
Acetoacetate:CoA ligase (AMP-forming) | Acetoacetate + ATP + CoA => Acetoacetyl-CoA + AMP + Diphosphate | cytosol | - | sur-5 | -

Genes: lhgd-1, sur-5

Subsystem: Butanoate metabolism